Coenzyme A biosynthesis in Neisseria meningitidis serogroup C / serotype 2a (strain ATCC 700532 / DSM 15464 / FAM18)

Class: Cofactor biosynthesis

Sub-pathway: CoA from (R)-pantothenate
Step 4 of 5: Phosphopantetheine adenylyltransferase, gene coaD (NMC1998), UniProt A1KW97, EC 2.7.7.3
  (R)-4'-phosphopantetheine + ATP + H(+) = 3'-dephospho-CoA + diphosphate [RHEA:19801]
  Cofactors: Mg(2+)
  Location: Cytoplasm
  Function: Reversibly transfers an adenylyl group from ATP to 4'-phosphopantetheine, yielding dephospho-CoA (dPCoA) and pyrophosphate.
  Evidence for the pathway: by sequence model
